Curated chemical-gene interactions, Comparative Toxicogenomics Database
Organism: Rattus norvegicus

Interactions in context:
- the compound results in decreased activity of [P2RX2 protein binds to P2RX3 protein] (PMID 12482951)
- the compound results in decreased activity of [P2RX3 protein binds to P2RX3 protein] (PMID 12482951)

Compound: A-317491 (MeSH C470346)
